MNXR188784: Glycine N-Acyltransferase

Reaction: 3-methylbutanoyl-CoA + glycine = N-isovalerylglycine + CoA
Mass and charge balanced.
EC numbers: 2.3.1.13 (glycine N-acyltransferase)

The same reaction in each source database:
- BiGG RE2427M (Glycine N-Acyltransferase): Coenzyme A + H+ + Isovalerylglycine = Glycine + Isovaleryl-CoA
- SABIO-RK 12952: Glycine + 3-Methylbutanoyl-CoA = Coenzyme A + N-Isovalerylglycine
- VMH RE2427M: Isovaleryl-CoA + Glycine => h + Coenzyme A + isovalerylglycine
